MNXR150041: GDP-L-galactose/GDP-D-glucose: hexose 1-phosphate guanylyltransferase

Reaction: GDP + L-galactose 1-phosphate = H(+) + GDP-beta-L-galactose + phosphate
Mass and charge balanced.
Compounds:
- GDP (MNXM1103285; chebi:58189), C10H12N5O11P2, charge -3, SMILES NC1=NC2=C(N=CN2[C@@H]2O[C@H](COP(=O)([O-])OP(=O)([O-])[O-])[C@@H](O)[C@H]2O)C(=O)N1
- L-galactose 1-phosphate (MNXM1108457; chebi:53025), C6H13O9P, charge 0, SMILES O=P(O)(O)OC1O[C@@H](CO)[C@@H](O)[C@@H](O)[C@@H]1O
- H(+) (MNXM1; mnx:PROTON), H, charge 1, SMILES [H+]
- GDP-beta-L-galactose (MNXM728364; chebi:61454), C16H23N5O16P2, charge -2, SMILES NC1=NC2=C(N=CN2[C@@H]2O[C@H](COP(=O)([O-])OP(=O)([O-])O[C@H]3O[C@@H](CO)[C@@H](O)[C@@H](O)[C@@H]3O)[C@@H](O)[C@H]2O)C(=O)N1
- phosphate (MNXM9; chebi:43474), HO4P, charge -2, SMILES [H]OP(=O)([O-])[O-]
EC numbers: 2.7.7.69 (GDP-L-galactose/GDP-D-glucose: hexose 1-phosphate guanylyltransferase)

The same reaction in each source database:
- SABIO-RK 12287: GDP + L-Galactose 1-phosphate = Phosphate + GDP-L-galactose
